# T-box(Leu) regulon

Organism: Lactobacillus plantarum WCFS1
Source: RegPrecise 3
Regulator type: RNA regulatory element
Size: 1 genes in 1 operons
Method: comparative genomics reconstruction; positions are relative to the first gene's start codon

Regulated operons:
- leuS. Element: TTACGACTCTGAGAA... at -348 (score 96.6). Genes: leuS (lp_1316): Leucyl-tRNA synthetase (EC 6.1.1.4).

Biological process: Amino acid metabolism
Effector: Leu-tRNA
Regulator family: RF00230
Regulog: T-box(Leu) - Lactobacillaceae
